Regulon: DesR regulon
Species: Bacillus licheniformis DSM 13
Database: RegPrecise 3
Biological process: Cold shock response
Regulator family: LuxR
Regulator locus tag: BLi02809
Regulog: DesR - Bacillales
Regulator type: Transcription factor
Regulation mode: repressor
Size: 3 genes in 1 operons
Method: comparative genomics reconstruction; positions are relative to the first gene's start codon

Regulated operons:
Operon des-desK-desR
  Site: ATGACAA-(0)-GTGTCAT at -102 (score 7.6)
  des (BLi02807): Fatty-acid desaturase (EC 1.14.99.-)
  desK (BLi02808): Two-component sensor histidine kinase
  desR (BLi02809): Two-component response regulator of cold shock, OmpR family
